HSD17B1-AS1 (Homo sapiens): relations recorded in Comparative Toxicogenomics Database

HSD17B1-AS1 is affected by acrylamide [PMID 32763439].